CDC7: pathway-derived functional interactions
Reactome functional interaction network. Organism: Homo sapiens.

CDC7 acts on [activation] POLA1, POLA2, POLE, POLE2, POLE3, POLE4, PRIM1, PRIM2.
CDC7 acts on [catalysis, same complex, shared input] MCM2, MCM3, MCM4, MCM5, MCM6, MCM7.
CDC7 is acted on by [catalysis] ATR, ATRIP.
CDC7 is acted on by [expression control] STAT1, STAT3.
CDC7 is functionally linked, without direction, to [same complex, shared input] CDC45, CDC6, CDK2, CLSPN, MCM10, MCM8, ORC1, ORC2, ORC3, ORC4, ORC5, ORC6, RPA1, RPA2, RPA3, RPA4.
CDC7 is functionally linked, without direction, to [same complex] DBF4.